Organism: Escherichia coli K-12 MG1655
Source: RegulonDB 14.5 (part 3 of 4)
Regulator type: transcription factor
Targets: 362 genes (130 activated, 175 repressed, 57 both)
Site symmetry: inverted-repeat
Sequences: binding site in capitals, flanks in lower case

Regulated transcription units and genes:
- fadI: fadI, 3-ketoacyl-CoA thiolase FadI
    repressor; weak evidence (high-throughput chip-seq evidence; high-throughput rna-seq evidence). PMID 30420454
    activator; weak evidence (high-throughput chip-seq evidence; high-throughput rna-seq evidence). PMID 30420454
- fadL: fadL, long-chain fatty acid outer membrane channel / bacteriophage T2 receptor
    activator; weak evidence (high-throughput chip-seq evidence; high-throughput rna-seq evidence). PMID 30420454
- fliA: fliA, RNA polymerase sigma factor FliA
    activator; weak evidence (high-throughput chip-seq evidence; high-throughput rna-seq evidence). PMID 30420454
    repressor; weak evidence (high-throughput chip-seq evidence; high-throughput rna-seq evidence). PMID 30420454
- frdA: frdA, fumarate reductase flavoprotein subunit
    repressor; weak evidence (high-throughput chip-seq evidence; high-throughput rna-seq evidence; quantitative reverse transcription polymerase chain reaction evidence). PMID 30420454, 36178515
- frdB: frdB, fumarate reductase [Fe-S] protein
    repressor; weak evidence (high-throughput chip-seq evidence; high-throughput rna-seq evidence; quantitative reverse transcription polymerase chain reaction evidence). PMID 30420454
- fumA: fumA, fumarase A
    activator; weak evidence (high-throughput chip-seq evidence; high-throughput rna-seq evidence). PMID 30420454
- fxsA: fxsA, protein FxsA
    activator; weak evidence (high-throughput chip-seq evidence; high-throughput rna-seq evidence). PMID 30420454
    repressor; weak evidence (high-throughput chip-seq evidence; high-throughput rna-seq evidence). PMID 30420454
- gadB: gadB, glutamate decarboxylase B
    repressor; weak evidence (high-throughput chip-seq evidence; high-throughput rna-seq evidence). PMID 30420454
- gadW: gadW, DNA-binding transcriptional dual regulator GadW
    activator; weak evidence (high-throughput chip-seq evidence; high-throughput rna-seq evidence). PMID 30420454
    repressor; weak evidence (high-throughput chip-seq evidence; high-throughput rna-seq evidence). PMID 30420454
- gadY: gadY, small regulatory RNA GadY
    activator; weak evidence (high-throughput chip-seq evidence; high-throughput rna-seq evidence). PMID 30420454
- gcvT: gcvT, aminomethyltransferase
    repressor; weak evidence (high-throughput chip-seq evidence; high-throughput rna-seq evidence). PMID 30420454
- gdhA: gdhA, glutamate dehydrogenase
    repressor; weak evidence (high-throughput chip-seq evidence; high-throughput rna-seq evidence). PMID 30420454
- glcA: glcA, glycolate/lactate:H+ symporter GlcA
    activator; weak evidence (high-throughput chip-seq evidence; high-throughput rna-seq evidence). PMID 30420454
    repressor; weak evidence (high-throughput chip-seq evidence; high-throughput rna-seq evidence). PMID 30420454
- glgC: glgC, glucose-1-phosphate adenylyltransferase
    repressor; weak evidence (high-throughput chip-seq evidence; high-throughput rna-seq evidence). PMID 30420454
- glnA: glnA, glutamine synthetase
    activator; weak evidence (high-throughput chip-seq evidence; high-throughput rna-seq evidence). PMID 30420454
- glnH: glnH, L-glutamine ABC transporter periplasmic binding protein
    activator; weak evidence (high-throughput chip-seq evidence; high-throughput rna-seq evidence). PMID 30420454
- glnK: glnK, nitrogen regulatory protein PII-2
    activator; weak evidence (high-throughput chip-seq evidence; high-throughput rna-seq evidence). PMID 30420454
- glnL: glnL, protein histidine kinase NtrB
    activator; weak evidence (high-throughput chip-seq evidence; high-throughput rna-seq evidence). PMID 30420454
- glnQ: glnQ, L-glutamine ABC transporter ATP binding subunit
    activator; weak evidence (high-throughput chip-seq evidence; high-throughput rna-seq evidence). PMID 30420454
- gltP: gltP, glutamate/aspartate : H+ symporter GltP
    repressor; weak evidence (high-throughput chip-seq evidence; high-throughput rna-seq evidence). PMID 30420454
- gpt: gpt, xanthine-guanine phsophoribosyltransferase
    repressor; weak evidence (high-throughput chip-seq evidence; high-throughput rna-seq evidence). PMID 30420454
- groL: groL, chaperonin GroEL
    activator; weak evidence (high-throughput chip-seq evidence; high-throughput rna-seq evidence). PMID 30420454
    repressor; weak evidence (high-throughput chip-seq evidence; high-throughput rna-seq evidence). PMID 30420454
- groS: groS, cochaperonin GroES
    repressor; weak evidence (high-throughput chip-seq evidence; high-throughput rna-seq evidence). PMID 30420454
- hlyE: hlyE, hemolysin E
    repressor; weak evidence (high-throughput chip-seq evidence; high-throughput rna-seq evidence). PMID 30420454
- hpf: hpf, ribosome hibernation-promoting factor
    repressor; weak evidence (high-throughput chip-seq evidence; high-throughput rna-seq evidence). PMID 30420454
- hspQ: hspQ, heat shock protein HspQ
    activator; weak evidence (high-throughput chip-seq evidence; high-throughput rna-seq evidence). PMID 30420454
- htrE: htrE, putative fimbrial usher protein HtrE
    activator; weak evidence (high-throughput chip-seq evidence; high-throughput rna-seq evidence). PMID 30420454
- ibpA: ibpA, small heat shock protein IbpA
    activator; weak evidence (high-throughput chip-seq evidence; high-throughput rna-seq evidence). PMID 30420454
- ibpB: ibpB, small heat shock protein IbpB
    activator; weak evidence (high-throughput chip-seq evidence; high-throughput rna-seq evidence). PMID 30420454
- ilvL: ilvL, ilvXGMEDA operon leader peptide
    activator; weak evidence (high-throughput chip-seq evidence; high-throughput rna-seq evidence). PMID 30420454
- insC5: insC5, IS2 insertion element repressor InsA
    activator; weak evidence (high-throughput chip-seq evidence; high-throughput rna-seq evidence). PMID 30420454
- insH3: insH3, IS5 transposase and trans-activator
    activator; weak evidence (high-throughput chip-seq evidence; high-throughput rna-seq evidence). PMID 30420454
- intZ: intZ, CPZ-55 prophage; putative phage integrase IntZ
    repressor; weak evidence (high-throughput chip-seq evidence; high-throughput rna-seq evidence). PMID 30420454
- iraD: iraD, anti-adaptor protein IraD
    repressor; weak evidence (high-throughput chip-seq evidence; high-throughput rna-seq evidence). PMID 30420454
- iraP: iraP, anti-adaptor protein IraP
    activator; weak evidence (high-throughput chip-seq evidence; high-throughput rna-seq evidence). PMID 30420454
- katE: katE, catalase HPII
    activator; weak evidence (high-throughput chip-seq evidence; high-throughput rna-seq evidence). PMID 30420454
    repressor; weak evidence (high-throughput chip-seq evidence; high-throughput rna-seq evidence). PMID 30420454
- kbl: kbl, 2-amino-3-ketobutyrate CoA ligase
    repressor; weak evidence (high-throughput chip-seq evidence; high-throughput rna-seq evidence). PMID 30420454
- ldhA: ldhA, D-lactate dehydrogenase
    activator; weak evidence (high-throughput chip-seq evidence; high-throughput rna-seq evidence). PMID 30420454
- leuA: leuA, 2-isopropylmalate synthase
    activator; weak evidence (high-throughput chip-seq evidence; high-throughput rna-seq evidence). PMID 30420454
    repressor; weak evidence (high-throughput chip-seq evidence; high-throughput rna-seq evidence). PMID 30420454
- leuL: leuL, leu operon leader peptide
    activator; weak evidence (high-throughput chip-seq evidence; high-throughput rna-seq evidence). PMID 30420454
- leuO: leuO, DNA-binding transcriptional dual regulator LeuO
    repressor; weak evidence (high-throughput chip-seq evidence; high-throughput rna-seq evidence). PMID 30420454
    activator; weak evidence (high-throughput chip-seq evidence; high-throughput rna-seq evidence). PMID 30420454
- lipA: lipA, lipoyl synthase
    activator; weak evidence (high-throughput chip-seq evidence; high-throughput rna-seq evidence). PMID 30420454
- livK: livK, L-leucine/L-phenylalanine ABC transporter periplasmic binding protein
    activator; weak evidence (high-throughput chip-seq evidence; high-throughput rna-seq evidence). PMID 30420454
- lolA: lolA, outer membrane lipoprotein carrier protein
    repressor; weak evidence (high-throughput chip-seq evidence; high-throughput rna-seq evidence). PMID 30420454
- lpxL: lpxL, lauroyl acyltransferase
    repressor; weak evidence (high-throughput chip-seq evidence; high-throughput rna-seq evidence). PMID 30420454
- lysP: lysP, lysine:H+ symporter
    repressor; weak evidence (high-throughput chip-seq evidence; high-throughput rna-seq evidence). PMID 30420454
- manA: manA, mannose-6-phosphate isomerase
    repressor; weak evidence (high-throughput chip-seq evidence; high-throughput rna-seq evidence). PMID 30420454
- menA: menA, 1,4-dihydroxy-2-naphthoate octaprenyltransferase
    activator; weak evidence (high-throughput chip-seq evidence; high-throughput rna-seq evidence). PMID 30420454
- metH: metH, cobalamin-dependent methionine synthase
    repressor; weak evidence (high-throughput chip-seq evidence; high-throughput rna-seq evidence). PMID 30420454
- metT: metT, tRNA-Met(CAU)
    repressor; weak evidence (high-throughput chip-seq evidence; high-throughput rna-seq evidence). PMID 30420454
- mnmA: mnmA, tRNA-specific 2-thiouridylase
    repressor; weak evidence (high-throughput chip-seq evidence; high-throughput rna-seq evidence). PMID 30420454
- modA: modA, molybdate ABC transporter periplasmic binding protein
    activator; weak evidence (high-throughput chip-seq evidence; high-throughput rna-seq evidence). PMID 30420454
- msbA: msbA, ATP-binding lipopolysaccharide transport protein
    repressor; weak evidence (high-throughput chip-seq evidence; high-throughput rna-seq evidence). PMID 30420454
- mscK: mscK, potassium dependent, small conductance mechanosensitive channel
    repressor; weak evidence (high-throughput chip-seq evidence; high-throughput rna-seq evidence). PMID 30420454
- mscS: mscS, small conductance mechanosensitive channel MscS
    repressor; weak evidence (high-throughput chip-seq evidence; high-throughput rna-seq evidence). PMID 30420454
- mutY: mutY, adenine DNA glycosylase
    repressor; weak evidence (high-throughput chip-seq evidence; high-throughput rna-seq evidence). PMID 30420454
- nac: nac, DNA-binding transcriptional dual regulator Nac
    activator; weak evidence (high-throughput chip-seq evidence; high-throughput rna-seq evidence). PMID 30420454
- napF: napF, ferredoxin-type protein
    repressor; weak evidence (high-throughput chip-seq evidence; high-throughput rna-seq evidence). PMID 30420454
- nuoA: nuoA, NADH:quinone oxidoreductase subunit A
    repressor; weak evidence (high-throughput chip-seq evidence; high-throughput rna-seq evidence). PMID 30420454
- nusB: nusB, transcription antitermination protein NusB
    repressor; weak evidence (high-throughput chip-seq evidence; high-throughput rna-seq evidence). PMID 30420454
- ompT: ompT, DLP12 prophage; omptin family outer membrane protease OmpT
    activator; weak evidence (high-throughput chip-seq evidence; high-throughput rna-seq evidence). PMID 30420454
- pabB: pabB, aminodeoxychorismate synthase subunit 1
    repressor; weak evidence (high-throughput chip-seq evidence; high-throughput rna-seq evidence). PMID 30420454
- pal: pal, peptidoglycan-associated outer membrane lipoprotein Pal
    repressor; weak evidence (high-throughput chip-seq evidence; high-throughput rna-seq evidence). PMID 30420454
- panZ: panZ, PanD maturation factor
    repressor; weak evidence (high-throughput chip-seq evidence; high-throughput rna-seq evidence). PMID 30420454
    activator; weak evidence (high-throughput chip-seq evidence; high-throughput rna-seq evidence). PMID 30420454
- pgl: pgl, 6-phosphogluconolactonase
    repressor; weak evidence (high-throughput chip-seq evidence; high-throughput rna-seq evidence). PMID 30420454
- phoA: phoA, alkaline phosphatase
    activator; weak evidence (high-throughput chip-seq evidence; high-throughput rna-seq evidence). PMID 30420454
- phoH: phoH, ATP-binding protein PhoH
    activator; weak evidence (high-throughput chip-seq evidence; high-throughput rna-seq evidence). PMID 30420454
- pncB: pncB, nicotinate phosphoribosyltransferase
    repressor; weak evidence (high-throughput chip-seq evidence; high-throughput rna-seq evidence). PMID 30420454
- pntA: pntA, pyridine nucleotide transhydrogenase subunit α
    activator; weak evidence (high-throughput chip-seq evidence; high-throughput rna-seq evidence). PMID 30420454
- polA: polA, DNA polymerase I
    repressor; weak evidence (high-throughput chip-seq evidence; high-throughput rna-seq evidence). PMID 30420454
- ppk: ppk, polyphosphate kinase
    repressor; weak evidence (high-throughput chip-seq evidence; high-throughput rna-seq evidence). PMID 30420454
- ppsA: ppsA, phosphoenolpyruvate synthetase
    repressor; weak evidence (high-throughput chip-seq evidence; high-throughput rna-seq evidence). PMID 30420454
- prlF: prlF, antitoxin PrlF
    activator; weak evidence (high-throughput chip-seq evidence; high-throughput rna-seq evidence). PMID 30420454
- proP: proP, osmolyte:H+ symporter ProP
    activator; weak evidence (high-throughput chip-seq evidence; high-throughput rna-seq evidence). PMID 30420454
- pspG: pspG, phage shock protein G
    activator; weak evidence (high-throughput chip-seq evidence; high-throughput rna-seq evidence). PMID 30420454
- ptsN: ptsN, phosphotransferase system enzyme IIA(Ntr)
    repressor; weak evidence (high-throughput chip-seq evidence; high-throughput rna-seq evidence). PMID 30420454
- purM: purM, phosphoribosylformylglycinamide cyclo-ligase
    repressor; weak evidence (high-throughput chip-seq evidence; high-throughput rna-seq evidence). PMID 30420454
    activator; weak evidence (high-throughput chip-seq evidence; high-throughput rna-seq evidence). PMID 30420454
- purT: purT, phosphoribosylglycinamide formyltransferase 2
    activator; weak evidence (high-throughput chip-seq evidence; high-throughput rna-seq evidence). PMID 30420454
- pyrI: pyrI, aspartate carbamoyltransferase, PyrI subunit
    activator; weak evidence (high-throughput chip-seq evidence; high-throughput rna-seq evidence). PMID 30420454
- qseB: qseB, DNA-binding transcriptional activator QseB
    repressor; weak evidence (high-throughput chip-seq evidence; high-throughput rna-seq evidence). PMID 30420454
- radD: radD, DNA repair helicase RadD
    repressor; weak evidence (high-throughput chip-seq evidence; high-throughput rna-seq evidence). PMID 30420454
- relA: relA, GDP/GTP pyrophosphokinase
    activator; weak evidence (high-throughput chip-seq evidence; high-throughput rna-seq evidence). PMID 30420454
- rhtB: rhtB, L-homoserine/L-homoserine lactone/L-threonine exporter
    activator; weak evidence (high-throughput chip-seq evidence; high-throughput rna-seq evidence). PMID 30420454
- ribE: ribE, 6,7-dimethyl-8-ribityllumazine synthase
    repressor; weak evidence (high-throughput chip-seq evidence; high-throughput rna-seq evidence). PMID 30420454
- ridA: ridA, enamine/imine deaminase, redox-regulated chaperone
    repressor; weak evidence (high-throughput chip-seq evidence; high-throughput rna-seq evidence). PMID 30420454
- rlmE: rlmE, 23S rRNA 2'-O-ribose U2552 methyltransferase
    activator; weak evidence (high-throughput chip-seq evidence; high-throughput rna-seq evidence). PMID 30420454
- rnr: rnr, RNase R
    repressor; weak evidence (high-throughput chip-seq evidence; high-throughput rna-seq evidence). PMID 30420454
    activator; weak evidence (high-throughput chip-seq evidence; high-throughput rna-seq evidence). PMID 30420454
- rpiA: rpiA, ribose-5-phosphate isomerase A
    repressor; weak evidence (high-throughput chip-seq evidence; high-throughput rna-seq evidence). PMID 30420454
- rpiB: rpiB, allose-6-phosphate isomerase / ribose-5-phosphate isomerase B
    activator; weak evidence (high-throughput chip-seq evidence; high-throughput rna-seq evidence). PMID 30420454
- rplF: rplF, 50S ribosomal subunit protein L6
    repressor; weak evidence (high-throughput chip-seq evidence; high-throughput rna-seq evidence). PMID 30420454
- rplR: rplR, 50S ribosomal subunit protein L18
    activator; weak evidence (high-throughput chip-seq evidence; high-throughput rna-seq evidence). PMID 30420454
    repressor; weak evidence (high-throughput chip-seq evidence; high-throughput rna-seq evidence). PMID 30420454
- rpoN: rpoN, RNA polymerase sigma factor RpoN
    repressor; weak evidence (high-throughput chip-seq evidence; high-throughput rna-seq evidence). PMID 30420454
- rpsH: rpsH, 30S ribosomal subunit protein S8
    repressor; weak evidence (high-throughput chip-seq evidence; high-throughput rna-seq evidence). PMID 30420454
- rsd: rsd, regulator of sigma D
    activator; weak evidence (high-throughput chip-seq evidence; high-throughput rna-seq evidence). PMID 30420454
- rseA: rseA, anti-sigma-E factor RseA
    activator; weak evidence (high-throughput chip-seq evidence; high-throughput rna-seq evidence). PMID 30420454
- sad: sad, succinate semialdehyde dehydrogenase (NAD(P)+) Sad
    activator; weak evidence (high-throughput chip-seq evidence; high-throughput rna-seq evidence). PMID 30420454
- serC: serC, phosphoserine/phosphohydroxythreonine aminotransferase
    repressor; weak evidence (high-throughput chip-seq evidence; high-throughput rna-seq evidence). PMID 30420454
- serS: serS, serine—tRNA ligase
    repressor; weak evidence (high-throughput chip-seq evidence; high-throughput rna-seq evidence). PMID 30420454
- slyA: slyA, DNA-binding transcriptional dual regulator SlyA
    activator; weak evidence (high-throughput chip-seq evidence; high-throughput rna-seq evidence). PMID 30420454
    repressor; weak evidence (high-throughput chip-seq evidence; high-throughput rna-seq evidence). PMID 30420454
- slyX: slyX, protein SlyX
    activator; weak evidence (high-throughput chip-seq evidence; high-throughput rna-seq evidence). PMID 30420454
- soxS: soxS, DNA-binding transcriptional dual regulator SoxS
    activator; weak evidence (high-throughput chip-seq evidence; high-throughput rna-seq evidence). PMID 30420454
- sroH: sroH, small RNA SroH
    repressor; weak evidence (high-throughput chip-seq evidence; high-throughput rna-seq evidence). PMID 30420454
- sstT: sstT, serine/threonine:Na+ symporter
    repressor; weak evidence (high-throughput chip-seq evidence; high-throughput rna-seq evidence). PMID 30420454
- sthA: sthA, soluble pyridine nucleotide transhydrogenase
    repressor; weak evidence (high-throughput chip-seq evidence; high-throughput rna-seq evidence). PMID 30420454
- sulA: sulA, cell division inhibitor SulA
    activator; weak evidence (high-throughput chip-seq evidence; high-throughput rna-seq evidence). PMID 30420454
- thiC: thiC, phosphomethylpyrimidine synthase
    repressor; weak evidence (high-throughput chip-seq evidence; high-throughput rna-seq evidence). PMID 30420454
- topA: topA, DNA topoisomerase I
    repressor; weak evidence (high-throughput chip-seq evidence; high-throughput rna-seq evidence). PMID 30420454
- treA: treA, periplasmic trehalase
    repressor; weak evidence (high-throughput chip-seq evidence; high-throughput rna-seq evidence). PMID 30420454
- trxB: trxB, thioredoxin reductase
    repressor; weak evidence (high-throughput chip-seq evidence; high-throughput rna-seq evidence). PMID 30420454
- ubiA: ubiA, 4-hydroxybenzoate octaprenyltransferase
    activator; weak evidence (high-throughput chip-seq evidence; high-throughput rna-seq evidence). PMID 30420454
- upp: upp, uracil phosphoribosyltransferase
    repressor; weak evidence (high-throughput chip-seq evidence; high-throughput rna-seq evidence). PMID 30420454
- wecB: wecB, UDP-N-acetylglucosamine 2-epimerase
    repressor; weak evidence (high-throughput chip-seq evidence; high-throughput rna-seq evidence). PMID 30420454
- yaaX: yaaX, DUF2502 domain-containing protein YaaX
    activator; weak evidence (high-throughput chip-seq evidence; high-throughput rna-seq evidence). PMID 30420454
- yabQ: yabQ, protein YabQ
    activator; weak evidence (high-throughput chip-seq evidence; high-throughput rna-seq evidence). PMID 30420454
- yacL: yacL, PF06062 family protein YacL
    activator; weak evidence (high-throughput chip-seq evidence; high-throughput rna-seq evidence). PMID 30420454
- yaeQ: yaeQ, uncharacterized protein YaeQ
    activator; weak evidence (high-throughput chip-seq evidence; high-throughput rna-seq evidence). PMID 30420454
- yagU: yagU, DUF1440 domain-containing inner membrane protein YagU
    activator; weak evidence (high-throughput chip-seq evidence; high-throughput rna-seq evidence). PMID 30420454
- yaiY: yaiY, DUF2755 domain-containing inner membrane protein YaiY
    activator; weak evidence (high-throughput chip-seq evidence; high-throughput rna-seq evidence). PMID 30420454
- ybdF: ybdF, PF04237 family protein YbdF
    activator; weak evidence (high-throughput chip-seq evidence; high-throughput rna-seq evidence). PMID 30420454
- ybdG: ybdG, miniconductance mechanosensitive channel YbdG
    repressor; weak evidence (high-throughput chip-seq evidence; high-throughput rna-seq evidence). PMID 30420454
- ybdL: ybdL, methionine transaminase
    repressor; weak evidence (high-throughput chip-seq evidence; high-throughput rna-seq evidence). PMID 30420454
- ybeX: ybeX, CorC-HlyC family protein YbeX
    repressor; weak evidence (high-throughput chip-seq evidence; high-throughput rna-seq evidence). PMID 30420454
- ybgA: ybgA, DUF1722 domain-containing protein YbgA
    repressor; weak evidence (high-throughput chip-seq evidence; high-throughput rna-seq evidence). PMID 30420454
- ybhQ: ybhQ, inner membrane protein YbhQ
    repressor; weak evidence (high-throughput chip-seq evidence; high-throughput rna-seq evidence). PMID 30420454
    activator; weak evidence (high-throughput chip-seq evidence; high-throughput rna-seq evidence). PMID 30420454
- ybiI: ybiI, zinc finger domain-containing protein YbiI
    activator; weak evidence (high-throughput chip-seq evidence; high-throughput rna-seq evidence). PMID 30420454
- ybiO: ybiO, moderate conductance mechanosensitive channel YbiO
    repressor; weak evidence (high-throughput chip-seq evidence; high-throughput rna-seq evidence). PMID 30420454
- ybiT: ybiT, ATP-binding protein YbiT
    repressor; weak evidence (high-throughput chip-seq evidence; high-throughput rna-seq evidence). PMID 30420454
- ybjN: ybjN, protein YbjN
    repressor; weak evidence (high-throughput chip-seq evidence; high-throughput rna-seq evidence). PMID 30420454
- ybjX: ybjX, DUF535 domain-containing protein YbjX
    activator; weak evidence (high-throughput chip-seq evidence; high-throughput rna-seq evidence). PMID 30420454
- trhO: trhO, tRNA U34 hydroxylase TrhO
    repressor; weak evidence (high-throughput chip-seq evidence; high-throughput rna-seq evidence). PMID 30420454
- yceB: yceB, putative lipid-binding lipoprotein YceB
    repressor; weak evidence (high-throughput chip-seq evidence; high-throughput rna-seq evidence). PMID 30420454
- ycfJ: ycfJ, PF05433 family protein YcfJ
    activator; weak evidence (high-throughput chip-seq evidence; high-throughput rna-seq evidence). PMID 30420454
- ycgB: ycgB, PF04293 family protein YcgB
    activator; weak evidence (high-throughput chip-seq evidence; high-throughput rna-seq evidence). PMID 30420454
    repressor; weak evidence (high-throughput chip-seq evidence; high-throughput rna-seq evidence). PMID 30420454
- ychE: ychE, MarC family putative inner membrane protein YchE
    repressor; weak evidence (high-throughput chip-seq evidence; high-throughput rna-seq evidence). PMID 30420454
- yciT: yciT, DNA-binding transcriptional dual regulator YciT
    activator; weak evidence (high-throughput chip-seq evidence; high-throughput rna-seq evidence). PMID 30420454
- yciZ: yciZ, UPF0509 family protein YciZ
    activator; weak evidence (high-throughput chip-seq evidence; high-throughput rna-seq evidence). PMID 30420454
- ydcK: ydcK, putative acyltransferase YdcK
    activator; weak evidence (high-throughput chip-seq evidence; high-throughput rna-seq evidence). PMID 30420454
- ydcL: ydcL, DUF3313 domain-containing lipoprotein YdcL
    activator; weak evidence (high-throughput chip-seq evidence; high-throughput rna-seq evidence). PMID 30420454
- ydeE: ydeE, dipeptide exporter
    repressor; weak evidence (high-throughput chip-seq evidence; high-throughput rna-seq evidence). PMID 30420454
- ydeN: ydeN, putative sulfatase YdeN
    activator; weak evidence (high-throughput chip-seq evidence; high-throughput rna-seq evidence). PMID 30420454
- ydgH: ydgH, DUF1471 domain-containing protein YdgH
    activator; weak evidence (high-throughput chip-seq evidence; high-throughput rna-seq evidence). PMID 30420454
- ydhQ: ydhQ, putative adhesin-related protein YdhQ
    activator; weak evidence (high-throughput chip-seq evidence; high-throughput rna-seq evidence). PMID 30420454
- yeaE: yeaE, methylglyoxal reductase YeaE
    repressor; weak evidence (high-throughput chip-seq evidence; high-throughput rna-seq evidence). PMID 30420454
- yeaG: yeaG, protein kinase YeaG
    activator; weak evidence (high-throughput chip-seq evidence; high-throughput rna-seq evidence). PMID 30420454
- yebF: yebF, secreted protein YebF
    repressor; weak evidence (high-throughput chip-seq evidence; high-throughput rna-seq evidence). PMID 30420454
- tsuA: tsuA, thiosulfate transporter
    activator; weak evidence (high-throughput chip-seq evidence; high-throughput rna-seq evidence). PMID 30420454
    repressor; weak evidence (high-throughput chip-seq evidence; high-throughput rna-seq evidence). PMID 30420454
- yfaP: yfaP, DUF2135 domain-containing protein YfaP
    activator; weak evidence (high-throughput chip-seq evidence; high-throughput rna-seq evidence). PMID 30420454
- yfiB: yfiB, lipoprotein YfiB
    repressor; weak evidence (high-throughput chip-seq evidence; high-throughput rna-seq evidence). PMID 30420454
- ygiV: ygiV, DNA-binding transcriptional repressor YgiV
    repressor; weak evidence (high-throughput chip-seq evidence; high-throughput rna-seq evidence). PMID 30420454
    activator; weak evidence (high-throughput chip-seq evidence; high-throughput rna-seq evidence). PMID 30420454
- ygiW: ygiW, BOF family protein YgiW
    repressor; weak evidence (high-throughput chip-seq evidence; high-throughput rna-seq evidence). PMID 30420454
    activator; weak evidence (high-throughput chip-seq evidence; high-throughput rna-seq evidence). PMID 30420454
- yhbY: yhbY, ribosome assembly factor YhbY
    repressor; weak evidence (high-throughput chip-seq evidence; high-throughput rna-seq evidence). PMID 30420454
- yhcN: yhcN, DUF1471 domain-containing stress-induced protein YhcN
    repressor; weak evidence (high-throughput chip-seq evidence; high-throughput rna-seq evidence). PMID 30420454
- yhdN: yhdN, DUF1992 domain-containing protein YhdN
    activator; weak evidence (high-throughput chip-seq evidence; high-throughput rna-seq evidence). PMID 30420454
- yhdV: yhdV, lipoprotein YhdV
    activator; weak evidence (high-throughput chip-seq evidence; high-throughput rna-seq evidence). PMID 30420454
- yhdW: yhdW, putative ABC transporter periplasmic binding protein YhdW
    activator; weak evidence (high-throughput chip-seq evidence; high-throughput rna-seq evidence). PMID 30420454
- yhhA: yhhA, DUF2756 domain-containing protein YhhA
    activator; weak evidence (high-throughput chip-seq evidence; high-throughput rna-seq evidence). PMID 30420454
- yhiM: yhiM, inner membrane protein YhiM
    repressor; weak evidence (high-throughput chip-seq evidence; high-throughput rna-seq evidence). PMID 30420454
- bipP: bipP, proteolysis regulator BipP
    activator; weak evidence (high-throughput chip-seq evidence; high-throughput rna-seq evidence). PMID 30420454
- yhjR: yhjR, PF10945 family protein YhjR
    activator; weak evidence (high-throughput chip-seq evidence; high-throughput rna-seq evidence). PMID 30420454
- yiaG: yiaG, putative DNA-binding transcriptional regulator YiaG
    repressor; weak evidence (high-throughput chip-seq evidence; high-throughput rna-seq evidence). PMID 30420454
- yibL: yibL, DUF2810 domain-containing protein YibL
    activator; weak evidence (high-throughput chip-seq evidence; high-throughput rna-seq evidence). PMID 30420454
- yibT: yibT, protein YibT
    activator; weak evidence (high-throughput chip-seq evidence; high-throughput rna-seq evidence). PMID 30420454
- yicH: yicH, AsmA family protein YicH
    activator; weak evidence (high-throughput chip-seq evidence; high-throughput rna-seq evidence). PMID 30420454
- yiiM: yiiM, 6-hydroxyaminopurine reductase
    repressor; weak evidence (high-throughput chip-seq evidence; high-throughput rna-seq evidence). PMID 30420454
- yjbR: yjbR, PF04237 family protein YjbR
    activator; weak evidence (high-throughput chip-seq evidence; high-throughput rna-seq evidence). PMID 30420454
- yjeH: yjeH, L-methionine/branched chain amino acid exporter
    activator; weak evidence (high-throughput chip-seq evidence; high-throughput rna-seq evidence). PMID 30420454
- yjfP: yjfP, carboxylesterase
    activator; weak evidence (high-throughput chip-seq evidence; high-throughput rna-seq evidence). PMID 30420454
- yjiL: yjiL, putative ATPase, activator of (R)-hydroxyglutaryl-CoA dehydratase
    repressor; weak evidence (high-throughput chip-seq evidence; high-throughput rna-seq evidence). PMID 30420454
    activator; weak evidence (high-throughput chip-seq evidence; high-throughput rna-seq evidence). PMID 30420454
- ykgE: ykgE, putative lactate utilization oxidoreductase YkgE
    activator; weak evidence (high-throughput chip-seq evidence; high-throughput rna-seq evidence). PMID 30420454
- ynjH: ynjH, DUF1496 domain-containing protein YnjH
    activator; weak evidence (high-throughput chip-seq evidence; high-throughput rna-seq evidence). PMID 30420454
- yoaH: yoaH, UFP0181 family protein YoaH
    activator; weak evidence (high-throughput chip-seq evidence; high-throughput rna-seq evidence). PMID 30420454
- yodC: yodC, protein YodC
    repressor; weak evidence (high-throughput chip-seq evidence; high-throughput rna-seq evidence). PMID 30420454
- yoeG: yoeG
    activator; weak evidence (high-throughput chip-seq evidence; high-throughput rna-seq evidence). PMID 30420454
- yqeG: yqeG, putative transporter YqeG
    repressor; weak evidence (high-throughput chip-seq evidence; high-throughput rna-seq evidence). PMID 30420454
- ytfB: ytfB, cell division protein YtfB
    activator; weak evidence (high-throughput chip-seq evidence; high-throughput rna-seq evidence). PMID 30420454
    repressor; weak evidence (high-throughput chip-seq evidence; high-throughput rna-seq evidence). PMID 30420454
- ytfJ: ytfJ, PF09695 family protein YtfJ
    repressor; weak evidence (high-throughput chip-seq evidence; high-throughput rna-seq evidence). PMID 30420454
    activator; weak evidence (high-throughput chip-seq evidence; high-throughput rna-seq evidence). PMID 30420454
- ytjB: ytjB, probable inner membrane protein Smp
    activator; weak evidence (high-throughput chip-seq evidence; high-throughput rna-seq evidence). PMID 30420454
- zipA: zipA, cell division protein ZipA
    activator; weak evidence (high-throughput chip-seq evidence; high-throughput rna-seq evidence). PMID 30420454
- zitB: zitB, Zn2+/Cd2+/Ni2+/Cu2+ exporter
    activator; weak evidence (high-throughput chip-seq evidence; high-throughput rna-seq evidence). PMID 30420454
- zntR: zntR, DNA-binding transcriptional activator ZntR
    activator; weak evidence (high-throughput chip-seq evidence; high-throughput rna-seq evidence). PMID 30420454
- ilvIH (promoter ilvIHp1, sigma70): ilvI, acetolactate synthase / acetohydroxybutanoate synthase, catalytic subunit; ilvH, acetolactate synthase / acetohydroxybutanoate synthase, regulatory subunit
    activator, site agacatgaatGTCTGGTTTATTCTGcattttttat at -252.0 from the transcription start; confirmed evidence (binding of purified proteins; binding of cellular extracts; high-throughput chip-seq evidence; a person inferred or reviewed a computer inference of sequence function based on similarity to a consensus sequence.; site mutation; gene expression analysis; high-throughput rna-seq evidence; chip-seq evidence used in manual assertion). PMID 12218014, 1447135, 2115869, 2646291, 30420454, 3891724, 8071194, 8429549, 8432705, 8483418, 8508774, 34228496
    activator, site ttattgaatgTAGAATTTTATTCTGaatgtgtggg at -221.0 from the transcription start; confirmed evidence (binding of purified proteins; automated inference based on sequence pattern discovery; high-throughput chip-chip evidence; binding of cellular extracts; high-throughput chip-seq evidence; a person inferred or reviewed a computer inference of sequence function based on similarity to a consensus sequence.; site mutation; gene expression analysis; high-throughput expression microarray evidence; high-throughput rna-seq evidence; chip-seq evidence used in manual assertion). PMID 12218014, 1447135, 19052235, 2115869, 2646291, 30420454, 3891724, 8071194, 8429549, 8432705, 8483418, 8508774, 34228496
    activator, site ttgtgggattCAGCCGATTTATTATcaatttaatc at -140.0 from the transcription start; confirmed evidence (binding of purified proteins; binding of cellular extracts; high-throughput chip-seq evidence; a person inferred or reviewed a computer inference of sequence function based on similarity to a consensus sequence.; site mutation; gene expression analysis; high-throughput rna-seq evidence; chip-seq evidence used in manual assertion). PMID 12218014, 1447135, 2115869, 2646291, 30420454, 3891724, 8071194, 8429549, 8432705, 8483418, 8508774, 34228496
    activator, site ctctgtaatgGAGGATTTTATCGTTtcttttcacc at -105.0 from the transcription start; confirmed evidence (binding of purified proteins; binding of cellular extracts; high-throughput chip-seq evidence; a person inferred or reviewed a computer inference of sequence function based on similarity to a consensus sequence.; site mutation; gene expression analysis; high-throughput rna-seq evidence; chip-seq evidence used in manual assertion). PMID 12218014, 1447135, 2115869, 2646291, 30420454, 3891724, 8071194, 8429549, 8432705, 8483418, 8508774, 34228496
    activator, site ttcacctttcCTCCTGTTTATTCTTattaccccgt at -76.0 from the transcription start; confirmed evidence (binding of purified proteins; a person inferred or reviewed a computer inference of sequence function based on similarity to a consensus sequence.; binding of cellular extracts; high-throughput chip-seq evidence; site mutation; gene expression analysis; high-throughput rna-seq evidence; chip-seq evidence used in manual assertion). PMID 12218014, 1447135, 2115869, 2646291, 30420454, 3891724, 8071194, 8429549, 8432705, 8483418, 8508774, 34228496
    activator, site ttcttattacCCCGTGTTTATGTCTctggctgcca at -56.0 from the transcription start; confirmed evidence (binding of purified proteins; binding of cellular extracts; high-throughput chip-seq evidence; a person inferred or reviewed a computer inference of sequence function based on similarity to a consensus sequence.; site mutation; gene expression analysis; high-throughput rna-seq evidence; chip-seq evidence used in manual assertion). PMID 12218014, 1447135, 2115869, 2646291, 30420454, 3891724, 8071194, 8429549, 8432705, 8483418, 8508774, 34228496

Regulon: Lrp regulon
Lrp, "Leucine-responsive regulatory protein," is a dual transcriptional regulator for at least 10% of the genes in Escherichia coli . These genes are involved in amino acid biosynthesis and catabolism, nutrient transport, pili synthesis, and other cellular functions, including 1-carbon metabolism . In addition, Lrp affects nearly three-fourths of the genes induced upon entry into stationary phase . Lrp might also play a topological role in dynamic DNA packaging . Lrp can act as a repressor or activator for its target genes. Binding of leucine can affect these activities in three different ways: leucine either potentiates, antagonizes, or has no discernible effect upon Lrp action . It is believed that Lrp senses the presence of rich nutrition based on the concentration of leucine and positively regulates genes that function during famine and negatively regulates genes that function during a feast . Lrp forms a mixture of octamers and hexadecamers .
Encoded by: lrp
Also called: LstR; Mbf; OppI; RblA; Lss; Lrs; Ihb; Lrp; LivR; AlsB
Active forms: Lrp, DNA-binding transcriptional dual regulator Lrp-L-leucine
Effectors that activate it: L-leucine
